A KEGG ortholog group

## Pathways
- Hedgehog signaling pathway (map04340)
- Hippo signaling pathway (map04390)
- Pathways in cancer (map05200)
- Basal cell carcinoma (map05217)

## Diseases
- Holoprosencephaly (H00267)

## Functional classification
- KEGG Orthology (KO) > Brite Hierarchies > Protein families: genetic information processing > Transcription factors
- Transcription factors > Eukaryotic type > Zinc finger > Cys2His2 GLI-like

The ortholog described above: zinc finger protein GLI2
KEGG ortholog K16798
Symbol: GLI2

## Genes in model organisms
- Homo sapiens (human): GLI2
- Mus musculus (house mouse): Gli2
- Rattus norvegicus (rat): Gli2
- Danio rerio (zebrafish): gli2a, gli2b

## References
- Hui CC and Angers S. Gli proteins in development and disease. Annu Rev Cell Dev Biol 27:513-37 (2011) doi:10.1146/annurev-cellbio-092910-154048
- Varjosalo M et al. Application of active and kinase-deficient kinome collection for identification of kinases regulating hedgehog signaling. Cell 133:537-48 (2008) doi:10.1016/j.cell.2008.02.047
